farnesylthiosalicylic acid
Rattus norvegicus, Comparative Toxicogenomics Database, MeSH C093323

Farnesylthiosalicylic acid results in increased activity of protein:
- Mmp2, Mmp9 (PMID 15288472)

Farnesylthiosalicylic acid results in increased expression of mRNA:
- Timp2 (PMID 15288472)

Interactions in context:
- farnesylthiosalicylic acid inhibits the reaction [deoxynivalenol results in decreased expression of GH1 mRNA] (PMID 26141394)
- farnesylthiosalicylic acid inhibits the reaction [deoxynivalenol results in decreased expression of GH1 protein] (PMID 26141394)
- farnesylthiosalicylic acid inhibits the reaction [T-2 Toxin results in decreased expression of GH1 mRNA] (PMID 29079362)
- farnesylthiosalicylic acid inhibits the reaction [Lipopolysaccharides results in increased activity of MMP2 protein] (PMID 21247645)
